Pathway: tetrahydrofolate interconversion
Organism: Burkholderia mallei (strain SAVP1)

Class: One-carbon metabolism

Member: Bifunctional protein FolD, gene folD (BMASAVP1_A2234), UniProt A1V5P2, EC 1.5.1.5, 3.5.4.9
  (6R)-5,10-methylene-5,6,7,8-tetrahydrofolate + NADP(+) = (6R)-5,10-methenyltetrahydrofolate + NADPH [RHEA:22812]
  (6R)-5,10-methenyltetrahydrofolate + H2O = (6R)-10-formyltetrahydrofolate + H(+) [RHEA:23700]
  Function: Catalyzes the oxidation of 5,10-methylenetetrahydrofolate to 5,10-methenyltetrahydrofolate and then the hydrolysis of 5,10-methenyltetrahydrofolate to 10-formyltetrahydrofolate.
  Evidence for the pathway: by sequence model
